Olfr30 (MGI:MGI:109305)
GO-CAM causal activity model. Organism: Mus musculus.

Annotated activities:
- Or2z2 acts causally upstream of or within G protein-coupled receptor signaling pathway [PMID 14611657]
- Or2z2 acts causally upstream of or within sensory perception of smell [PMID 14611657]
- Or2z2 has olfactory receptor activity [PMID 14611657]
Other statements:
- Or2z2 (located in membrane) [PMID 14611657]